Fructose metabolism in Homo sapiens (Human)

Class: Carbohydrate metabolism

Member: Fructose-bisphosphate aldolase B, gene ALDOB, UniProt P05062, EC 4.1.2.13
  beta-D-fructose 1,6-bisphosphate <=> D-glyceraldehyde 3-phosphate + dihydroxyacetone phosphate [RHEA:14729] PMID:10970798, PMID:12205126, PMID:20848650
  beta-D-fructose 1-phosphate <=> D-glyceraldehyde + dihydroxyacetone phosphate [RHEA:30851] PMID:10970798, PMID:12205126, PMID:20848650
  Location: Cytoplasm, cytosol. Cytoplasm, cytoskeleton, microtubule organizing center, centrosome, centriolar satellite
  Function: Catalyzes the aldol cleavage of fructose 1,6-biphosphate to form two triosephosphates dihydroxyacetone phosphate and D-glyceraldehyde 3-phosphate in glycolysis as well as the reverse stereospecific aldol addition reaction in gluconeogenesis. In fructolysis, metabolizes fructose 1-phosphate derived from the phosphorylation of dietary fructose by fructokinase into dihydroxyacetone phosphate and D-glyceraldehyde (PubMed:10970798, PubMed:12205126, PubMed:20848650). Acts as an adapter independently of its enzymatic activity, exerts a tumor suppressor role by stabilizing the ternary complex with G6PD and TP53 to inhibit G6PD activity and keep oxidative pentose phosphate metabolism in check (PubMed:35122041).
  Evidence for the pathway: experimental (PMID:10970798, PMID:12205126, PMID:20848650)
Member: Ketohexokinase, gene KHK, UniProt P50053, EC 2.7.1.3
  beta-D-fructose + ATP = beta-D-fructose 1-phosphate + ADP + H(+) [RHEA:18145] PMID:12941785
  Regulation: Requires potassium. Inhibition by ADP.
